Anhydrochlortetracycline (cpd19563) in ModelSEED biochemistry

formula C22H21ClN2O7, charge 0, mass 460.0; SMILES Cc1c2c(c(O)c3c(O)ccc(Cl)c13)C(=O)[C@]1(O)C(=O)C(C(N)=O)=C([O-])[C@@H]([NH+](C)C)[C@@H]1C2; InChIKey NICZYMKKWKYGHT-BAQLRCJTSA-N

Synonyms: Anhydro-7-chlorotetracycline

KEGG C18297

Formed in:
- 2 S-Adenosyl-L-methionine + 4-Aminoanhydrochlortetracycline <=> 2 S-Adenosyl-homocysteine + 2 H+ + Anhydrochlortetracycline (rxn16062, EC 2.1.1.-)
Consumed in:
- NADPH + O2 + H+ + Anhydrochlortetracycline => H2O + NADP + 5a,11a-Dehydrochlortetracycline (rxn16055, EC 1.14.13.38)